MNXR181418: alcohol dehydrogenase [NAD(P)+]

Reaction: NADH + (+)-artemisinic aldehyde = (2-cis,6-cis)-farnesol + NAD(+)
Not balanced or not checked.
Compounds:
- NADH (MNXM10; chebi:57945), C21H27N7O14P2, charge -2, SMILES NC(=O)C1=CN([C@@H]2O[C@H](COP(=O)([O-])OP(=O)([O-])OC[C@H]3O[C@@H](N4C=NC5=C4N=CN=C5N)[C@H](O)[C@@H]3O)[C@@H](O)[C@H]2O)C=CC1
- (+)-artemisinic aldehyde (MNXM8320; chebi:64688), C15H22O, charge 0, SMILES C=C(C=O)[C@@H]1CC[C@@H](C)[C@@H]2CCC(C)=C[C@@H]21
- (2-cis,6-cis)-farnesol (MNXM1107775; chebi:42680), C15H26O, charge 0, SMILES CC(C)=CCC/C(C)=C\CC/C(C)=C\CO
- NAD(+) (MNXM8; chebi:57540), C21H26N7O14P2, charge -1, SMILES NC(=O)C1=CC=C[N+]([C@@H]2O[C@H](COP(=O)([O-])OP(=O)([O-])OC[C@H]3O[C@@H](N4C=NC5=C4N=CN=C5N)[C@H](O)[C@@H]3O)[C@@H](O)[C@H]2O)=C1
EC numbers: 1.1.1.71 (alcohol dehydrogenase [NAD(P)(+)])

The same reaction in each source database:
- ModelSEED rxn36085 (alcohol dehydrogenase [NAD(P)+]; ALCOHOL-DEHYDROGENASE-NADP+-RXN.c.metaexp.CPD-7557_CPD-9101_NAD_NADH; alcohol dehydrogenase [NAD(P)]; alcohol:NAD(P)+ oxidoreductase; aldehyde reductase (NADPH/NADH); retinal reductase): NAD + (2Z,6Z)-3,7,11-trimethyldodeca-2,6,10-trien-1-ol = NADH + 3 H+ + artemisinic aldehyde
